EC 3.1.3.2: acid phosphatase (BRENDA) (part 16 of 16)

Protein in Uronema marinum: studied in [Salinas 2011]
Activators (+) in Uronema marinum: groper (Polyprion oxygeneios) peripheral blood leucocytes and, to a lesser extent, red blood cells, increase AcP activity [Salinas 2011]
Inhibitors (-) in Uronema marinum: scuticociliate AcP is inhibited by specific inhibitors of tyrosine protein phosphatases [Salinas 2011]
Subunits in Uronema marinum: native gel electrophoresis of ciliate lysates reveals the presence of several low molecular weight AcPs in Uronema marinum [Salinas 2011]
pH optimum in Uronema marinum: 5.2 [Salinas 2011]
Names used in Uronema marinum: acid phosphatase [Salinas 2011]; ACP [Salinas 2011]

Protein in Musa x paradisiaca: studied in [Agoreyo 2010]
Substrates and products in Musa x paradisiaca: 4-nitrophenyl phosphate + H2O -> 4-nitrophenol + phosphate [Agoreyo 2010]
Specific activity in Musa x paradisiaca: acid phosphatase activity in plantain is found to increase significantly in all the ripening stages by 1.7 to 8.2 fold. On the other hand, alkaline phosphatase activity decreases significantly from the hard green stage (unripe) to the yellow with green tips stage (ripe) by 1.2 to 9.1 fold and subsequently increases, from the fully ripe stage to the yellow with large black patches stage (overripe) by 1.9 to 2.5 fold [Agoreyo 2010]
Function in Musa x paradisiaca: metabolism (acid phosphatase is the main non-specific phosphatase that is responsible for the production and supply of inorganic phosphate during ripening in plantain fruits) [Agoreyo 2010]
pH optimum in Musa x paradisiaca: 4.8 (assay at) [Agoreyo 2010]
Temperature optimum in Musa x paradisiaca: 37 °C (assay at) [Agoreyo 2010]
Names used in Musa x paradisiaca: acid phosphatase [Agoreyo 2010]

Protein in Pilea sinofasciata: studied in [Ye 2018]
Substrates and products in Pilea sinofasciata: 3'-AMP + H2O -> adenosine + phosphate [Ye 2018]; 4-nitrophenyl phosphate + H2O -> 4-nitrophenol + phosphate [Ye 2018]; 5'-AMP + H2O -> adenosine + phosphate [Ye 2018]
Expression in Pilea sinofasciata: up-regulated (the enzyme activity in leaves and roots increases by increasing poultry manure treatment) [Ye 2018]
Source tissue in Pilea sinofasciata: leaf [Ye 2018]; root [Ye 2018]

Protein in Salmonella enterica subsp. enterica serovar Typhimurium LT12: LT12 [Uerkvitz 1988]
Substrates and products in Salmonella enterica subsp. enterica serovar Typhimurium LT12: p-nitrophenyl phosphate + 2-mercaptoethanol -> ? (phosphotransferase activity) [Uerkvitz 1988]; p-nitrophenyl phosphate + ethanol -> p-nitrophenyl phosphate + ethylphosphate (phosphotransferase activity) [Uerkvitz 1988]; p-nitrophenyl phosphate + ethylene glycol -> ? (phosphotransferase activity) [Uerkvitz 1988]; p-nitrophenyl phosphate + glycerol -> ? (phosphotransferase activity) [Uerkvitz 1988]; p-nitrophenyl phosphate + methanol -> p-nitrophenol + methylphosphate (phosphotransferase activity) [Uerkvitz 1988]

Protein in Tetrahymena pyriformis W: studied in [Banno 1984]
Substrates and products in Tetrahymena pyriformis W: 1-naphthyl phosphate + H2O -> 1-naphthol + phosphate [Banno 1984]; 5'-AMP + H2O -> adenosine + phosphate [Banno 1984]; D-fructose 1,6-diphosphate + H2O -> ? [Banno 1984]; Glucose 6-phosphate + H2O -> Glucose + phosphate [Banno 1984]; p-nitrophenyl phosphate + H2O -> p-nitrophenol + phosphate [Banno 1984]

Protein in Staphylococcus aureus PS 55: PS 55 [Hollander 1971, Malveaux 1969a, Malveaux 1969b]
Substrates and products in Staphylococcus aureus PS 55: alpha-glycerophosphate + H2O -> glycerol + phosphate [Hollander 1971, Malveaux 1969b]; p-nitrophenyl phosphate + H2O -> p-nitrophenol + phosphate [Hollander 1971, Malveaux 1969b]; D-fructose 1,6-diphosphate + H2O -> ? (13.8% of the activity with p-nitrophenyl phosphate) [Malveaux 1969b]; D-fructose 6-phosphate + H2O -> D-fructose + phosphate (38% of the activity with p-nitrophenyl phosphate) [Malveaux 1969b]; Glucose 6-phosphate + H2O -> Glucose + phosphate (3.5% of the activity with p-nitrophenyl phosphate) [Malveaux 1969b]

Protein in Sinorhizobium meliloti 104A14: studied in [Deng 2001]
Substrates and products in Sinorhizobium meliloti 104A14: AMP + H2O -> adenosine + phosphate [Deng 2001]; ATP + H2O -> ? [Deng 2001]; D-ribose 5-phosphate + H2O -> D-ribose + phosphate [Deng 2001]; no activity detected with: DL-myo-inositol-hexaphosphate, D-glucose 6-phosphate, O-phospho-DL-serine, O-phospho-DL-tyrosine and O-phospho-DL-threonine [Deng 2001]; phenyl phosphate + H2O -> phenol + phosphate [Deng 2001]

Protein in Latilactobacillus curvatus DPC2024: studied in [Magboul 2000]
Substrates and products in Latilactobacillus curvatus DPC2024: 2-naphthyl phosphate + H2O -> 2-naphthol + phosphate (26% of the activity with 4-nitrophenyl phosphate) [Magboul 2000]; 5'-ADP + H2O -> ? (3% of the activity with 4-nitrophenyl phosphate) [Magboul 2000]; 5'-AMP + H2O -> adenosine + phosphate (13% of the activity with 4-nitrophenyl phosphate) [Magboul 2000]; 5'-ATP + H2O -> ? (18% of the activity with 4-nitrophenyl phosphate) [Magboul 2000]; D-fructose 6-phosphate + H2O -> D-fructose + phosphate (87% of the activity with 4-nitrophenyl phosphate) [Magboul 2000]

Protein in Escherichia coli MG1655: aphA (P0AE22) (gene aphA) [Passariello 2006]
Substrates and products in Escherichia coli MG1655: 3'-AMP + H2O -> adenosine + phosphate [Passariello 2006]; 3-phosphoglycerate + H2O -> glycerate + phosphate (low activity) [Passariello 2006]; 5'-AMP + H2O -> adenosine + phosphate [Passariello 2006]; D-ribose 5-phosphate + H2O -> D-ribose + phosphate (low activity) [Passariello 2006]; substrate specificity of AphA, overview [Passariello 2006]

Protein in Burkholderia pseudomallei: strains isolated from 81 human melioidosis patients [Kondo 1991]
Substrates and products in Burkholderia pseudomallei: 4-nitrophenyl phosphate + H2O -> 4-nitrophenol + phosphate [Kondo 1991]
Source tissue in Burkholderia pseudomallei: fatty acid profile of human host strains [Kondo 1991]
pH optimum in Burkholderia pseudomallei: 5-6 [Kondo 1991]
pH range in Burkholderia pseudomallei: 4-7 (pH-profile using 4-nitrophenyl phosphate as a substrate) [Kondo 1991]
Temperature optimum in Burkholderia pseudomallei: 37 °C (assay at) [Kondo 1991]

Protein in Blastobotrys adeninivorans LS3: studied in [Kaur 2007]
Substrates and products in Blastobotrys adeninivorans LS3: 1-naphthyl phosphate + H2O -> 1-naphthol + phosphate [Kaur 2007]; D-glucose 6-phosphate + H2O -> D-glucose + phosphate [Kaur 2007]; glycerol 2-phosphate + H2O -> glycerol + phosphate [Kaur 2007]; no activity with cAMP [Kaur 2007]; p-nitrophenyl phosphate + H2O -> p-nitrophenol + phosphate [Kaur 2007]

Protein in Aspergillus niger 307: studied in [Gargova 2006]
Substrates and products in Aspergillus niger 307: 1-naphthyl phosphate + H2O -> 1-naphthol + phosphate (163% activity compared to 4-nitrophenyl phosphate) [Gargova 2006]; 2-phosphoglycerate + H2O -> glycerate + phosphate (80.9% activity compared to 4-nitrophenyl phosphate) [Gargova 2006]; 4-nitrophenyl phosphate + H2O -> 4-nitrophenol + phosphate (100% activity) [Gargova 2006]; D-glucose 6-phosphate + H2O -> D-glucose + phosphate (85.2% activity compared to 4-nitrophenyl phosphate) [Gargova 2006]; NADP+ + H2O -> NAD+ + phosphate (129% activity compared to 4-nitrophenyl phosphate) [Gargova 2006]

Protein in Panstrongylus megistus / Rhodnius neglectus / Rhodnius prolixus / Triatoma infestans: studied in [Anhe 2007]
Substrates and products in Panstrongylus megistus / Rhodnius neglectus / Rhodnius prolixus / Triatoma infestans: beta-glycerophosphate + H2O -> glycerol + phosphate [Anhe 2007]
Localisation in Panstrongylus megistus / Rhodnius neglectus / Rhodnius prolixus / Triatoma infestans: chromatin (heterochromatin) [Anhe 2007]; nucleolus [Anhe 2007]
Source tissue in Panstrongylus megistus / Rhodnius neglectus / Rhodnius prolixus / Triatoma infestans: salivary gland [Anhe 2007]
pH range in Panstrongylus megistus / Rhodnius neglectus / Rhodnius prolixus / Triatoma infestans: 4.5-6 [Anhe 2007]

Protein in Francisella tularensis subsp. tularensis SCHU S4: FTT_0156 (Q5NIC0) [Singh 2009]
Substrates and products in Francisella tularensis subsp. tularensis SCHU S4: p-nitrophenyl phosphate + H2O -> p-nitrophenol + phosphate [Singh 2009]
Crystal structure in Francisella tularensis subsp. tularensis SCHU S4: sitting-drop method of vapor diffusion [Singh 2009]
Cloning in Francisella tularensis subsp. tularensis SCHU S4: His-tagged version expressed in Escherichia coli BL21(DE3) [Singh 2009]
Purification in Francisella tularensis subsp. tularensis SCHU S4: anion-exchange chromatography, immobilized metal ion affinity chromatography (Ni2+) [Singh 2009]
Names used in Francisella tularensis subsp. tularensis SCHU S4: class C acid phosphatase [Singh 2009]

Protein in Trypanosoma brucei brucei Fiedera: stabilate, Fiedera strain [Amlabu 2009]
Substrates and products in Trypanosoma brucei brucei Fiedera: ADP + H2O -> AMP + phosphate [Amlabu 2009]; AMP + H2O -> adenosine + phosphate [Amlabu 2009]; ATP + H2O -> ADP + phosphate [Amlabu 2009]; D-fructose 6-phosphate + H2O -> D-fructose + phosphate [Amlabu 2009]; p-nitrophenyl phosphate + H2O -> p-nitrophenol + phosphate [Amlabu 2009]

Protein in Acipenser baerii: Siberian sturgeon [Sarosiek 2015]
Inhibitors (-) in Acipenser baerii: Ammonium molybdate (22% inhibition at 0.25 mM, 41% inhibition at 0.5 mM, 71% inhibition at 1 mM, complete inhibition at 8 mM) [Sarosiek 2015]
Function in Acipenser baerii: physiological function (the enzyme activity in eggs is necessary for the fertilization process in the Siberian sturgeon) [Sarosiek 2015]
Source tissue in Acipenser baerii: roe [Sarosiek 2015]; spermatozoon [Sarosiek 2015]
Names used in Acipenser baerii: ACP [Sarosiek 2015]

Protein in Saccharomyces mellis: studied in [Hollander 1971]
Inhibitors (-) in Saccharomyces mellis: arsenate [Hollander 1971]; Borate [Hollander 1971]; molybdate [Hollander 1971]; phosphate [Hollander 1971]

Protein in Cricetinae: studied in [Masuda 2001]
Inhibitors (-) in Cricetinae: no inhibition by tartrate [Masuda 2001]
Source tissue in Cricetinae: CCP-2 cell (morphologically macrophage-like cells are cloned from hamster bone marrow cells by coculturing bone marrow cells with hamster chondrocytes) [Masuda 2001]
Names used in Cricetinae: tartrate-resistant acid phosphatase [Masuda 2001, Sakiyama 2002]; TRAP [Masuda 2001, Sakiyama 2002]

Protein in Mesocricetus auratus: studied in [Sakiyama 2002]
Source tissue in Mesocricetus auratus: CCP-2 cell [Sakiyama 2002]; CCP-7 cell [Sakiyama 2002]; CCP-8 cell [Sakiyama 2002]; cell culture (CCP-2, CCP-7 and CCP-8 cells from bone marrow) [Sakiyama 2002]

Protein in Sinorhizobium meliloti R-41: studied in [Lucchini 1990]
Substrates and products in Sinorhizobium meliloti R-41: 2-naphthyl phosphate + H2O -> 2-naphthol + phosphate [Lucchini 1990]; 4-nitrophenyl phosphate + H2O -> 4-nitrophenol + phosphate [Lucchini 1990]; no activity with phosphorylcholine and phosphorylethanolamine as substrates [Lucchini 1990]; pyridoxal 5'-phosphate + H2O -> pyridoxal + phosphate [Lucchini 1990]

Protein in Aspergillus terricola: studied in [Ali 2004]
Substrates and products in Aspergillus terricola: 4-nitrophenyl phosphate + H2O -> 4-nitrophenol + phosphate [Ali 2004]
pH optimum in Aspergillus terricola: 4 [Ali 2004]
Purification in Aspergillus terricola: partially by acetone precipitation, DEAE ion exchange chromatography, separation from alkaline phosphatase isozymes [Ali 2004]

Protein in Apis mellifera: Q5BLY5 [Georgieva 2009]
Variants in Apis mellifera: 3-D model of the Api m 3 tertiary structure: IgE epitopes and antigenic sites are predicted using programs based on the structure of known epitopes and analysis of the 3-D model. The model of Api m 3 reveals an active site similar to those of the histidine-type acid phosphatases with conservation of the catalytically important residues. The observed substitutions in the phosphate ion binding site suggest differences in the substrate specificity in comparison to other acid phosphatases [Georgieva 2009]
Names used in Apis mellifera: acid phosphatase [Georgieva 2009]; Api m 3 [Georgieva 2009]

Protein in Moraxella catarrhalis O35E: mapA (A9XDF5) [Hoopman 2008]
Substrates and products in Moraxella catarrhalis O35E: 4-nitrophenyl phosphate + H2O -> 4-nitrophenol + phosphate [Hoopman 2008]; p-nitrophenyl phosphate + H2O -> p-nitrophenol + phosphate [Hoopman 2008]; phenolphthalein diphosphate + H2O -> ? + phosphate [Hoopman 2008]

Protein in Nicotiana benthamiana: phenotype DS1 [Nakano 2015]
Function in Nicotiana benthamiana: physiological function (enzyme deletion leads to resistance of Nicotiana benthamiana to Ralstonia solanacearum) [Nakano 2015]
Names used in Nicotiana benthamiana: PAP [Nakano 2015]; phosphatidic acid phosphatase [Nakano 2015]

Protein in Zymomonas mobilis: studied in [Pond 1989, Thaller 1994]
Subunits in Zymomonas mobilis: x * 28988, calculation from nucleotide sequence [Pond 1989]
Molecular weight in Zymomonas mobilis: 28988 Da (x * 28988, calculation from nucleotide sequence) [Pond 1989]

Protein in Penaeus penicillatus: studied in [Chen 1998]
Substrates and products in Penaeus penicillatus: p-nitrophenyl phosphate + H2O -> p-nitrophenol + phosphate [Chen 1998]
Inhibitors (-) in Penaeus penicillatus: Bromoacetic acid (slow, reversible inhibition, substrate offers marked protection) [Chen 1998]

Protein in Komagataella pastoris: PHO1 (P52291) [Payne 1995]
Localisation in Komagataella pastoris: cell wall [Payne 1995]
Post-translational modification in Komagataella pastoris: glycoprotein [Payne 1995]

Protein in Erwinia amylovora: studied in [Bugert 1997]
Natural substrates and products in Erwinia amylovora: the enzyme may participate in changes of phosphorylation required for the biosynthesis of exopolysaccharides such as recycling the lipid carrier diphosphate to the monophosphate form [Bugert 1997]
Post-translational modification in Erwinia amylovora: proteolytic modification (the 41400 Da precursor enzyme form is processed to the 392000 Da enzyme form) [Bugert 1997]

Protein in Lactiplantibacillus pentosus CECT 4023: studied in [Palacios 2005]
Substrates and products in Lactiplantibacillus pentosus CECT 4023: 4-nitrophenyl phosphate + H2O -> 4-nitrophenol + phosphate [Palacios 2005]; the enzyme also shows phytase activity, the enzyme hydrolyzes a number of mono-phosphorylated substrates [Palacios 2005]

Protein in Metarhizium anisopliae CQMa 102: studied in [Zhang 2017]
Substrates and products in Metarhizium anisopliae CQMa 102: O-phospho-L-tyrosine + H2O -> L-tyrosine + phosphate [Zhang 2017]; trans-Golgi p230 + H2O -> ? + phosphate [Zhang 2017]

Protein in Sulfolobus acidocaldarius ATCC 33909T: strain ATCC33909T [Kurosawa 2000]
Substrates and products in Sulfolobus acidocaldarius ATCC 33909T: 4-nitrophenyl phosphate + H2O -> 4-nitrophenol + phosphate [Kurosawa 2000]

Protein in Salmonella enterica subsp. enterica serovar Typhimurium MD6001: G0A85_15760;G0A99_11550;GNB92_002982 (Q71EB8) [Makde 2006]
Substrates and products in Salmonella enterica subsp. enterica serovar Typhimurium MD6001: p-nitrophenyl phosphate + H2O -> p-nitrophenol + phosphate [Makde 2006]

Protein in Humicola lutea 120-5: studied in [Spasova 2007]
Substrates and products in Humicola lutea 120-5: p-nitrophenyl phosphate + H2O -> p-nitrophenol + phosphate [Spasova 2007]

Protein in Shimia aestuarii: JC2049 [Lee 2007]
Names used in Shimia aestuarii: acid phosphatase [Lee 2007]

Protein in Thalassobius gelatinovorus: IAM 12617 [Lee 2007]
Names used in Thalassobius gelatinovorus: acid phosphatase [Lee 2007]

Protein in Thalassococcus halodurans: UST050418-052 [Lee 2007]
Names used in Thalassococcus halodurans: acid phosphatase [Lee 2007]

Protein in Burkholderia gladioli R 3.25: studied in [Rombola 2014]
Substrates and products in Burkholderia gladioli R 3.25: 4-nitrophenyl phosphate -> 4-nitrophenol + phosphate [Rombola 2014]

Protein in Chaos carolinense: studied in [Hollander 1971]

Protein in Providencia stuartii: studied in [Thaller 1994]

Protein in Moraxella catarrhalis 7169: mapA (A9XED2) [Hoopman 2008]

Protein in Moraxella catarrhalis ETSU-9: mapA (A9XED3) [Hoopman 2008]

Protein in Moraxella catarrhalis O12E.44: mapA (A9XED1) [Hoopman 2008]

Protein in Moraxella catarrhalis V1120: mapA (A9XED4) [Hoopman 2008]

Protein in no activity in Thalassobius mediterraneus / no activity in Thalassobius mediterraneus XSM19: studied in [Lee 2007]

Protein in Shimia aestuarii JC2049: JC2049 [Lee 2007]

Protein in Thalassobius gelatinovorus IAM 12617: IAM 12617 [Lee 2007]

Protein in Thalassococcus halodurans UST050418-052: UST050418-052 [Lee 2007]

Protein in Aspergillus ficuum NTG-23: studied in [Zhang 2010]

References:
[Pond 1989] Pond, J.L.; Eddy, C.K.; Mackenzie, K.F.; Conway, T.; Borecky, D.J.; Ingram, L.O. Cloning, sequencing, and characterization of the principal acid phosphatase, the phoC+ product, from Zymomonas mobilis (1989), J. Bacteriol., 171, 767-774.
[Uerkvitz 1988] Uerkvitz, W. Periplasmic nonspecific acid phosphatase II from Salmonella typhimurium LT2. Crystallization, detergent reactivation, and phosphotransferase activity (1988), J. Biol. Chem., 263, 15823-15830.
[Banno 1984] Banno, Y.; Nozawa, Y. Purification and characterization of extracellular acid phosphatase of Tetrahymena pyriformis (1984), Biochim. Biophys. Acta, 799, 20-28.
[Hollander 1971] Hollander, V.P. Acid phosphatases (1971), The Enzymes, 3rd Ed. (Boyer, P. D. , ed. ), 4, 449-498.
[Kurosawa 2000] Kurosawa, N.; Fukuda, K.; Otoh, Y.H.; Horiuchi, T. Partial purification and characterization of thermostable acid phosphatase from thermoacidophilic archeon Sulfolobus acidocaldarius (2000), Curr. Microbiol., 40, 57-60.
[Malveaux 1969a] Malveaux, F.J.; San Clemente, C.L. Staphylococcal acid phosphatase: extensive purification and characterization of the loosely bound enzyme (1969), J. Bacteriol., 97, 1209-1214.
[Malveaux 1969b] Malveaux, F.J.; San Clemente, C.L. Staphylococcal acid phosphatase: preliminary physical and chemical characterization of the loosely bound enzyme (1969), J. Bacteriol., 97, 1215-1219.
[Chen 1998] Chen, Q.X.; Chen, S.L.; Zhou, H.M. Kinetics of inhibition of Penaeus penicillatus acid phosphatase by bromoacetic acid (1998), Biochem. Mol. Biol. Int., 46, 215-223.
[Thaller 1994] Thaller, M.C.; Berlutti, F.; Schippa, S.; Lombardi, G.; Rossolini, G.M. Characterization and sequence of PhoC, the principal phosphate-irrepressible acid phosphatase of Morganella morganii (1994), Microbiology, 140, 1341-1350.
[Payne 1995] Payne, W.E.; Gannon, P.M.; Kaiser, C.A. An inducible acid phosphatase from the yeast Pichia pastoris. Characterization of the gene and its product (1995), Gene, 163, 19-26.
[Bugert 1997] Bugert, P.; Geider, K. Characterization of the amsI gene product as a low molecular weight acid phosphatase controlling exopolysaccharide synthesis of Erwinia amylovora (1997), FEBS Lett., 400, 252-256.
[Deng 2001] Deng, S.; Elkins, J.G.; Da, L.H.; Botero, L.M.; McDermott, T.R. Cloning and characterization of a second acid phosphatase from Sinorhizobium meliloti strain 104A14 (2001), Arch. Microbiol., 176, 255-263.
[Masuda 2001] Masuda, R.; Sakiyama, H.; Nonaka, T.; Kwan, A.; Nakagawa, K.; Moriya, H.; Imajoh-Ohmi, S.; Honjo, M.; Yoshida, K. Establishment and characterization of tartrate-resistant acid phosphatase and alkaline phosphatase double positive cell lines (2001), Cell Tissue Res., 304, 351-359.
[Sakiyama 2002] Sakiyama, H.; Nonaka, T.; Masuda, R.; Inoue, N.; Kuboki, Y.; Iijima, M.; Hirabayasi, Y.; Takahagi, M.; Yoshida, K.; Kuriiwa, K.; Yoshida, M.; Imajoh-Ohmi, S. Characterization of mineral deposits formed in cultures of a hamster tartrate-resistant acid phosphatase (TRAP) and alkaline phosphatase (ALP) double-positive cell line (CCP) (2002), Cell Tissue Res., 309, 269-279.
[Magboul 2000] Magboul, A.A.A.; McSweeney, P.L.H. Purification and properties of an acid phosphatase from Lactobacillus curvatus DPC2024 (2000), Int. Dairy J., 9, 849-855.
[Lucchini 1990] Lucchini, A.E.; Lisa, T.A.; Domenech, C.E. Choline derivatives increase two different acid phosphatases in Rhizobium meliloti and Pseudomonas aeruginosa (1990), Arch. Microbiol., 153, 596-599.
[Passariello 2006] Passariello, C.; Forleo, C.; Micheli, V.; Schippa, S.; Leone, R.; Mangani, S.; Thaller, M.C.; Rossolini, G.M. Biochemical characterization of the class B acid phosphatase (AphA) of Escherichia coli MG1655 (2006), Biochim. Biophys. Acta, 1764, 13-19.
[Ali 2004] Ali, T.H. Existence of an acid phosphatase and two molecular forms of an alkaline phosphatase in Aspergillus terricola (2004), Egypt. J. Microbiol., 38, 115-126.
[Palacios 2005] Palacios, M.C.; Haros, M.; Rosell, C.M.; Sanz, Y. Characterization of an acid phosphatase from Lactobacillus pentosus: regulation and biochemical properties (2005), J. Appl. Microbiol., 98, 229-237.
[Kondo 1991] Kondo, E.; Naigowit, P.; Phanichruttiwong, P.; Petkanchanapong, W.; Chetanachan, P.; Thirawattanasuk, N.; Kanai, K. Fatty acid profile and acid phosphatase activity of fresh isolates of Pseudomonas pseudomallei (1991), Jpn. J. Med. Sci. Biol., 44, 195-211.
[Kaur 2007] Kaur, P.; Lingner, A.; Singh, B.; Boeer, E.; Polajeva, J.; Steinborn, G.; Bode, R.; Gellissen, G.; Satyanarayana, T.; Kunze, G. APHO1 from the yeast Arxula adeninivorans encodes an acid phosphatase of broad substrate specificity (2007), Antonie van Leeuwenhoek, 91, 45-55.
[Makde 2006] Makde, R.D.; Dikshit, K.; Kumar, V. Protein engineering of class-A non-specific acid phosphatase (PhoN) of Salmonella typhimurium: modulation of the pH-activity profile (2006), Biomol. Eng., 23, 247-251.
[Gargova 2006] Gargova, S.; Sariyska, M.; Angelov, A.; Stoilova, I. Aspergillus niger pH 2.1 optimum acid phosphatase with high affinity for phytate (2006), Folia Microbiol. (Praha), 51, 541-545.
[Anhe 2007] Anhe, A.C.; Lima-Oliveira, A.P.; Azeredo-Oliveira, M.T. Acid phosphatase activity distribution in salivary glands of triatomines (Heteroptera, Reduviidae, Triatominae) (2007), Genet. Mol. Res., 6, 197-205.
[Spasova 2007] Spasova, D.; Aleksieva, P.; Nacheva, L.; Radoevska, S. Ultracytochemical localization of acid phosphatase in Humicola lutea conidia and mycelia (2007), Z. Naturforsch. C, 62, 65-69.
[Georgieva 2009] Georgieva, D.; Greunke, K.; Genov, N.; Betzel, C. 3-D Model of the bee venom acid phosphatase: insights into allergenicity (2009), Biochem. Biophys. Res. Commun., 378, 711-715.
[Hoopman 2008] Hoopman, T.C.; Wang, W.; Brautigam, C.A.; Sedillo, J.L.; Reilly, T.J.; Hansen, E.J. Moraxella catarrhalis synthesizes an autotransporter that is an acid phosphatase (2008), J. Bacteriol., 190, 1459-1472.
[Lee 2007] Lee, O.O.; Tsoi, M.M.; Li, X.; Wong, P.K.; Qian, P.Y. Thalassococcus halodurans gen. nov., sp. nov., a novel halotolerant member of the Roseobacter clade isolated from the marine sponge Halichondria panicea at Friday Harbor, USA (2007), Int. J. Syst. Evol. Microbiol., 57, 1919-1924.
[Singh 2009] Singh, H.; Felts, R.L.; Ma, L.; Malinski, T.J.; Calcutt, M.J.; Reilly, T.J.; Tanner, J.J. Expression, purification and crystallization of class C acid phosphatases from Francisella tularensis and Pasteurella multocida (2009), Acta Crystallogr. Sect. F, 65, 226-231.
[Amlabu 2009] Amlabu, E.; Nok, A.J.; Sallau, A.B. Purification and biochemical characterization of lysosomal acid phosphatases (EC 3.1.3.2) from blood stream forms, Trypanosoma brucei brucei (2009), Parasitol. Int., 58, 238-242.
[Zhang 2010] Zhang, G.Q.; Dong, X.F.; Wang, Z.H.; Zhang, Q.; Wang, H.X.; Tong, J.M. Purification, characterization, and cloning of a novel phytase with low pH optimum and strong proteolysis resistance from Aspergillus ficuum NTG-23 (2010), Biores. Technol., 101, 4125-4131.
[Salinas 2011] Salinas, I.; Maas, E.; Muñoz, P. Characterization of acid phosphatases from marine scuticociliate parasites and their activation by hosts factors (2011), Parasitology, 138, 836-847.
[Agoreyo 2010] Agoreyo, B. Acid phosphatase and alkaline phosphatase activities in ripening fruit of Musa paradisiaca L (2010), Plant OMICS, 3, 66-69.
[Rombola 2014] Rombola, T.; Pedrinho, E.; De Macedo Lemos, E.; Gonsalves, A.; Dos Santos, L.; Pizauro, J. Identification and enzymatic characterization of acid phosphatase from Burkholderia gladioli (2014), BMC Res. Notes, 7, 221.
[Zhang 2017] Zhang, X.; Yang, S.; Li, X.; Zhu, P.; Xie, E.; Li, Z. Expression, purification, and characterization of a novel acid phosphatase that displays protein tyrosine phosphatases activity from Metarhizium anisopliae strain CQMa102 (2017), Biosci. Biotechnol. Biochem., 81, 2292-2300 .
[Sarosiek 2015] Sarosiek, B.; Dryl, K.; Judycka, S.; Szczepkowski, M.; Kowalski, R. Influence of acid phosphatase and arylsulfatase inhibitor additions on fertility rate of Siberian sturgeon (Acipenser baerii Brandt, 1869) (2015), J. Appl. Ichthyol., 31, 154-158 .
[Nakano 2015] Nakano, M.; Yoshioka, H.; Ohnishi, K.; Hikichi, Y.; Kiba, A. Cell death-inducing stresses are required for defense activation in DS1-phosphatidic acid phosphatase-silenced Nicotiana benthamiana (2015), J. Plant Physiol., 184, 15-19 .
[Ye 2018] Ye, D.; Chen, J.; Li, T.; Zhang, X. Changes in P accumulation, tissue P fractions and acid phosphatase activity of Pilea sinofasciata in poultry manure-impacted soil (2018), Plant Physiol. Biochem., 132, 72-79 .